Pathway: XMP biosynthesis via salvage pathway
Organism: Cronobacter sakazakii (strain ATCC BAA-894) (Enterobacter sakazakii)

Class: Purine metabolism

Sub-pathway: XMP from xanthine
Step 1 of 1: Xanthine-guanine phosphoribosyltransferase, gene gpt (ESA_03115), UniProt A7MEN2, EC 2.4.2.-, 2.4.2.22
  guanine + 5-phospho-alpha-D-ribose 1-diphosphate => GMP + diphosphate [RHEA:25424]
  xanthine + 5-phospho-alpha-D-ribose 1-diphosphate => XMP + diphosphate [RHEA:10800]
  hypoxanthine + 5-phospho-alpha-D-ribose 1-diphosphate => IMP + diphosphate [RHEA:17973]
  Cofactors: Mg(2+)
  Location: Cell inner membrane; Peripheral membrane protein
  Evidence for the pathway: by sequence model
